Possible Homo sapiens genes, matched automatically to the figure's text: BCL2L1, BIRC2, XIAP, SMR3B, YY1, TNFSF10, NFKB1, TNFRSF10B

Caption: Schematic diagram representing the role of the proteasome inhibitor NPI-0052 in the regulation of tumor cells sensitivity to TRAIL-induced apoptosis. Treatment with NPI-0052 results in the modification of several genes regulating the apoptotic pathways. NPI-0052 inhibits the NF-κB pathway via inhibition of IκBα and p65 phosphorylation. NF-κB inhibition by NPI-0052 leads to the down-regulation of Bcl-xL and the induction of Bax (Fig. 6) contributing to the mitochondrial membrane depolarization. Furthermore, NPI-0052 inhibits the transcription repressor YY1, leading to up-regulation of DR5 (Figs. 4 and 2, respectively).Thus, the combination of NPI-0052 and TRAIL results in the activation of the mitochondrial apoptotic pathway, inhibition of antiapoptotic gene products, activation of procaspases 9 and 7, formation of the apoptosome, and altogether downstream activation of the effector caspase 3 resulting in apoptosis.
Paper: Inhibition of Yin Yang 1-Dependent Repressor Activity of DR5 Transcription and Expression by the Novel Proteasome Inhibitor NPI-0052 Contributes to its TRAIL-Enhanced Apoptosis in Cancer Cells. Stavroula Baritaki, et al. J Immunol. ;180(9):6199-6210. PMC3747671, FIGURE 8
Pathway figure: Schematic diagram representing the role of the proteasome inhibitor NPI-0052 in the regulation of tumor cells sensitivity to TRAIL-induced apoptosis
